OR52B6: pathway-derived functional interactions
Reactome functional interaction network. Organism: Homo sapiens.

OR52B6 is functionally linked, without direction, to [same complex, shared input] GNAL, GNB1, GNG13.